Synechococcus elongatus PCC 7942: enzymatic reactions outside pathways, EC 4.4

Source: SynelCyc

Reactions:
- L-selenocysteine + a reduced two electron carrier <=> L-alanine + selenide + an oxidized electron carrier + 2 H+ (EC 4.4.1.16; SELENOCYSTEINE-LYASE-RXN)
   enzyme: cysteine desulfurase, SufS subfamily, encoded by sufS (SYNPCC7942_1738)
- L-cystathionine + H2O => ammonium + pyruvate + L-homocysteine (EC 4.4.1.8; CYSTATHIONINE-BETA-LYASE-RXN)
   enzyme: L-cysteine/cystine lyase, encoded by csdB (SYNPCC7942_1255)
- L-cysteine + H2O => pyruvate + hydrogen sulfide + ammonium (EC 4.4.1.1, 4.4.1.28; LCYSDESULF-RXN)
   enzyme: L-cysteine/cystine lyase, encoded by csdB (SYNPCC7942_1255)
- an apo-[C-phycocyanin α-subunit] [cytosol] + (2R,3E)-phycocyanobilin [cytosol] => a [C-phycocyanin α-subunit]-Cys84-phycocyanobilin [cytosol] (EC 4.4.1.32; RXN-15984)
   enzyme: phycocyanin α-subunit phycocyanobilin lyase, encoded by cpcE (SYNPCC7942_1054) + cpcF (SYNPCC7942_1055); evidence: experimental, PMID 7524727
- L-selenocystathionine + H2O <=> ammonium + pyruvate + seleno-L-homocysteine (EC 4.4.1.8; RXN-12729)
   enzyme: L-cysteine/cystine lyase, encoded by csdB (SYNPCC7942_1255)
- (R)-S-lactoylglutathione <=> methylglyoxal + glutathione (EC 4.4.1.5; GLYOXI-RXN)
   enzyme: Glyoxalase I, encoded by gloA (SYNPCC7942_0638)
